Oxidative stress leading to decreased lung function via decreased FOXJ1
Homo sapiens pathway, WikiPathways WP5706
Classified as: respiratory system disease pathway; multi-ciliated epithelial cell

Molecular Adverse Outcome Pathway for AOP 425, "Oxidative Stress Leading to Decreased Lung Function via Decreased FOXJ1". Key Event nodes and the relationships between them are from AOP-Wiki RDF 97191db (2026-08-01); the green pathway nodes are the molecular pathways mapped to each Key Event and approved in the molAOP Builder (snapshot 2026-08-13).

Steps of the pathway (the order is not curated; it follows the arrows of the diagram):
1. KE1392: Increase, Oxidative Stress -- [Oxidative damage response]
2. KE1392: Increase, Oxidative Stress -- [Oxidative stress response]
3. KE1392: Increase, Oxidative Stress -- [Molecular pathway for oxidative stress]
4. KE1392: Increase, Oxidative Stress leads to KE1911: FOXJ1 Protein, Decreased
5. KE1911: FOXJ1 Protein, Decreased leads to KE1912: Motile Cilia Number/Length, Decreased
6. KE1912: Motile Cilia Number/Length, Decreased -- [Genes related to primary cilium development (based on CRISPR)]
7. KE1912: Motile Cilia Number/Length, Decreased -- [Ciliopathies]
8. KE1912: Motile Cilia Number/Length, Decreased leads to KE1908: Cilia Beat Frequency, Decreased
9. KE1908: Cilia Beat Frequency, Decreased -- [Ciliopathies]
10. KE1908: Cilia Beat Frequency, Decreased leads to KE1909: Mucociliary Clearance, Decreased
11. KE1909: Mucociliary Clearance, Decreased -- [Ciliopathies]
12. KE1909: Mucociliary Clearance, Decreased leads to KE1250: Decrease, Lung function

Linked pathways: Molecular pathway for oxidative stress; Ciliopathies; Oxidative stress response; Oxidative damage response; Genes related to primary cilium development (based on CRISPR)
Notes on components:
- [Molecular pathway for oxidative stress]: molAOP Builder mapping: high confidence, other connection; assessment relationship=None, basis=None, specificity=None, coverage=None; approved 2026-03-03T08:48:52.213466
- [Ciliopathies]: molAOP Builder mapping: high confidence, undefined connection; assessment relationship=unclear, basis=known, specificity=includes, coverage=keysteps; approved 2026-08-10T07:51:40.024913
- [Oxidative stress response]: molAOP Builder mapping: high confidence, responsive connection; assessment relationship=None, basis=None, specificity=None, coverage=None; approved 2026-03-03T11:59:04.831564
- [Oxidative damage response]: molAOP Builder mapping: high confidence, responsive connection; assessment relationship=responsive, basis=known, specificity=includes, coverage=minor; approved 2026-07-29T16:47:55.081287
- [Ciliopathies]: molAOP Builder mapping: medium confidence, causative connection; assessment relationship=causative, basis=known, specificity=includes, coverage=minor; approved 2026-08-10T07:53:24.151374
- [Ciliopathies]: molAOP Builder mapping: high confidence, causative connection; assessment relationship=causative, basis=likely, specificity=includes, coverage=keysteps; approved 2026-08-10T10:19:07.867217
- [Genes related to primary cilium development (based on CRISPR)]: molAOP Builder mapping: medium confidence, undefined connection; assessment relationship=unclear, basis=likely, specificity=includes, coverage=minor; approved 2026-08-10T07:51:59.922267
References:
- Martens M et al. (2022) Providing Adverse Outcome Pathways from the AOP-Wiki in a Semantic Web Format to Increase Usability and Accessibility of the Content Appl In Vitro Toxicol. PMID 35388368
- Martens M et al. (2018) Introducing WikiPathways as a Data-Source to Support Adverse Outcome Pathways for Regulatory Risk Assessment of Chemicals and Nanomaterials Front Genet. PMID 30622555